Fgfr1op2 (MGI:MGI:1914779)
Organism: Mus musculus
Type: Gene Ontology causal activity model

Annotated activities:
- Fgfr1op2 has identical protein binding; input Fgfr1op2 [PMID 19959814]
- Fgfr1op2 acts causally upstream of or within wound healing [PMID 19959814]
Other statements:
- Fgfr1op2 (located in cytoplasm) [GO_REF:0000008]